Caption: Schematic illustration of PN-CDs synthesis and its mechanism in alleviating RIRI. A. PN-CDs were synthesized via a hydrothermal method, with surface-functionalized carboxyl groups, hydroxyl groups, amino groups, and carbonyl groups. These chemical groups endow PN-CDs with enzyme-like activities. B. PN-CDs can alleviate oxidative stress and inflammation by activating the AHR and inhibiting ERK signaling pathway. C. PN-CDs regulate gut microbiota and tryptophan-indole metabolism by inhibiting the synthesis of renal toxin indoxyl sulfate and promoting the synthesis of indolylpropionic acid, β-indole-3-acetic acid, and indole-3-lactic acid. These metabolites further activate AHR and inhibit the ERK signaling pathway to exert anti-inflammatory effects
Paper: Panax notoginseng-Derived Carbon Dots Herbzymes Ameliorate Renal Ischemia-Reperfusion Injury via Anti-Inflammation, Antioxidation and Gut-Kidney Axis Regulation. Mei Yang, et al. Theranostics. 2026;16(8). PMC12905796, F1
Pathway figure: PN-CDs synthesis and its mechanism in alleviating RIRI
